GS-GOGAT cycle

Source: MetaCrop pathway diagram (crop plants)
Compartment: plastid

Processes:
1. NADPH + 2-oxoglutarate + NH3 <=> NADP+ + L-glutamate
   catalysed by: glutamate dehydrogenase [NAD(P)(+)] (EC 1.4.1.3)
2. ATP + L-glutamate + NH3 => ADP + P + L-glutamine
   catalysed by: glutamine synthetase (EC 6.3.1.2)
3. NADH + 2-oxoglutarate + L-glutamine => NAD+ + 2 L-glutamate
   catalysed by: glutamate synthase (NADH) (EC 1.4.1.14)
